Target: Hv1
Class: voltage-gated ion channel
Family: Voltage-gated proton channel  (Hv1)
Genes: human HVCN1; mouse Hvcn1; rat Hvcn1

Ligands:
1. Cd2+ (channel blocker, non-selective; pIC50 5.0; human)
2. Zn2+ (channel blocker, non-selective; pIC50 5.7-6.3; human)